Dinoprostone (part 3 of 3)
Mus musculus, Comparative Toxicogenomics Database, MeSH D015232

- zinc protoporphyrin inhibits the reaction [morroniside inhibits the reaction [[Lipopolysaccharides results in increased production of molecular mediator involved in inflammatory response] which results in increased abundance of Dinoprostone]], in RAW 264.7 Cells (PMID 34029560)
- AAD-2004 inhibits the reaction [[SOD1 gene mutant form results in increased prostaglandin biosynthetic process] which results in increased abundance of Dinoprostone], in Spinal Cord (PMID 22537108)
- [Acetaminophen results in increased prostaglandin biosynthetic process] which results in increased abundance of Dinoprostone, in Liver (PMID 31444509)
- [Ampicillin co-treated with Vancomycin co-treated with Neomycin co-treated with Metronidazole] inhibits the reaction [[Dextran Sulfate results in increased prostaglandin biosynthetic process] which results in increased abundance of Dinoprostone], in Colon (PMID 31442584)
- [[Ampicillin co-treated with Vancomycin co-treated with Neomycin co-treated with Metronidazole] results in decreased prostaglandin biosynthetic process] which results in decreased abundance of Dinoprostone, in Colon (PMID 31442584)
- asiatic acid inhibits the reaction [[Streptozocin results in increased prostaglandin biosynthetic process] which results in increased abundance of Dinoprostone], in Kidney (PMID 30802477)
- asiatic acid promotes the reaction [Carnosine inhibits the reaction [[Streptozocin results in increased prostaglandin biosynthetic process] which results in increased abundance of Dinoprostone]], in Kidney (PMID 30802477)
- [bisphenol A results in increased prostaglandin biosynthetic process] which results in increased abundance of Dinoprostone, in RAW 264.7 Cells (PMID 30609183)
- caffeic acid inhibits the reaction [[Lipopolysaccharides results in increased prostaglandin biosynthetic process] which results in increased abundance of Dinoprostone], in RAW 264.7 Cells, Macrophages (PMID 31306686)
- Carnosine inhibits the reaction [[Streptozocin results in increased prostaglandin biosynthetic process] which results in increased abundance of Dinoprostone], in Kidney (PMID 30802477)
- [Celecoxib results in decreased prostaglandin biosynthetic process] which results in decreased abundance of Dinoprostone, in Liver (PMID 31444509)
- Chlorogenic Acid inhibits the reaction [[Lipopolysaccharides results in increased prostaglandin biosynthetic process] which results in increased abundance of Dinoprostone], in RAW 264.7 Cells, Macrophages (PMID 31306686)
- Complex Mixtures inhibits the reaction [[Dust results in increased prostaglandin biosynthetic process] which results in increased abundance of Dinoprostone], in RAW 264.7 Cells (PMID 30200963)
- decursin inhibits the reaction [[Tetradecanoylphorbol Acetate results in increased prostaglandin biosynthetic process] which results in increased abundance of Dinoprostone], in Ear (PMID 31351099)
- [Dextran Sulfate results in increased prostaglandin biosynthetic process] which results in increased abundance of Dinoprostone, in Colon (PMID 31442584)
- [Dust results in increased prostaglandin biosynthetic process] which results in increased abundance of Dinoprostone, in RAW 264.7 Cells (PMID 30200963)
- Gallic Acid inhibits the reaction [[Lipopolysaccharides results in increased prostaglandin biosynthetic process] which results in increased abundance of Dinoprostone], in RAW 264.7 Cells, Macrophages (PMID 31306686)
- kaempferol inhibits the reaction [[Lipopolysaccharides results in increased prostaglandin biosynthetic process] which results in increased abundance of Dinoprostone], in RAW 264.7 Cells, Macrophages (PMID 31306686)
- [Lipopolysaccharides results in increased prostaglandin biosynthetic process] which results in increased abundance of Dinoprostone, in RAW 264.7 Cells, Macrophages (PMID 31306686)
- [Lipopolysaccharides results in increased prostaglandin biosynthetic process] which results in increased abundance of Dinoprostone, in RAW 264.7 Cells (PMID 30200963)
- Plant Extracts inhibits the reaction [[Lipopolysaccharides results in increased prostaglandin biosynthetic process] which results in increased abundance of Dinoprostone], in RAW 264.7 Cells, Macrophages (PMID 31306686)
- Polymyxin B inhibits the reaction [[Dextran Sulfate results in increased prostaglandin biosynthetic process] which results in increased abundance of Dinoprostone], in Colon (PMID 31442584)
- [Polymyxin B results in decreased prostaglandin biosynthetic process] which results in decreased abundance of Dinoprostone, in Colon (PMID 31442584)
- protocatechuic acid inhibits the reaction [[Lipopolysaccharides results in increased prostaglandin biosynthetic process] which results in increased abundance of Dinoprostone], in RAW 264.7 Cells, Macrophages (PMID 31306686)
- [PTGES2 protein affects prostaglandin biosynthetic process] which affects the abundance of Dinoprostone, in Liver (PMID 31444509)
- [Streptozocin results in increased prostaglandin biosynthetic process] which results in increased abundance of Dinoprostone, in Kidney (PMID 30802477)
- [Tetradecanoylphorbol Acetate results in increased prostaglandin biosynthetic process] which results in increased abundance of Dinoprostone, in Ear (PMID 31351099)
- [TLR4 protein affects prostaglandin biosynthetic process] which results in decreased abundance of Dinoprostone, in Colon (PMID 31442584)
- TLR4 protein affects the reaction [[Dextran Sulfate results in increased prostaglandin biosynthetic process] which results in increased abundance of Dinoprostone], in Colon (PMID 31442584)
- [2-chloroethyl ethyl sulfide results in increased prostaglandin metabolic process] which results in increased secretion of Dinoprostone, in Lung (PMID 21061449)
- [3-(2-hydroxy-4-(1,1-dimethylheptyl)phenyl)-4-(3-hydroxypropyl)cyclohexanol affects prostaglandin metabolic process] which affects the abundance of Dinoprostone, in Thalamus (PMID 30542263)
- [3-(2-hydroxy-4-(1,1-dimethylheptyl)phenyl)-4-(3-hydroxypropyl)cyclohexanol affects prostaglandin metabolic process] which affects the abundance of Dinoprostone, in Hypothalamus (PMID 30542263)
- [3-(2-hydroxy-4-(1,1-dimethylheptyl)phenyl)-4-(3-hydroxypropyl)cyclohexanol affects prostaglandin metabolic process] which affects the abundance of Dinoprostone, in Mesencephalon (PMID 30542263)
- [3-(2-hydroxy-4-(1,1-dimethylheptyl)phenyl)-4-(3-hydroxypropyl)cyclohexanol affects prostaglandin metabolic process] which affects the abundance of Dinoprostone, in Brain Stem (PMID 30542263)
- [3-(2-hydroxy-4-(1,1-dimethylheptyl)phenyl)-4-(3-hydroxypropyl)cyclohexanol affects prostaglandin metabolic process] which results in decreased abundance of Dinoprostone, in Cerebellum (PMID 30542263)
- [3-(2-hydroxy-4-(1,1-dimethylheptyl)phenyl)-4-(3-hydroxypropyl)cyclohexanol affects prostaglandin metabolic process] which results in decreased abundance of Dinoprostone, in Cerebral Cortex (PMID 30542263)
- [3-(2-hydroxy-4-(1,1-dimethylheptyl)phenyl)-4-(3-hydroxypropyl)cyclohexanol affects prostaglandin metabolic process] which results in increased abundance of Dinoprostone, in Corpus Striatum (PMID 30542263)
- [3-(2-hydroxy-4-(1,1-dimethylheptyl)phenyl)-4-(3-hydroxypropyl)cyclohexanol affects prostaglandin metabolic process] which results in increased abundance of Dinoprostone, in Hippocampus (PMID 30542263)
- [Acetic Acid affects prostaglandin metabolic process] which results in increased abundance of Dinoprostone, in Colon (PMID 33002459)
- [amyloid beta-protein (25-35) affects prostaglandin metabolic process] which results in increased abundance of Dinoprostone, in Brain (PMID 30769029)
- beta-amyrin inhibits the reaction [[[Lipopolysaccharides co-treated with IFNG protein] affects prostaglandin metabolic process] which results in increased abundance of Dinoprostone], in Brain, Microglia, Cells, Cultured (PMID 29501766)
- [Carrageenan affects prostaglandin metabolic process] which results in increased abundance of Dinoprostone (PMID 26571085)
- Celecoxib inhibits the reaction [[deoxynivalenol affects prostaglandin metabolic process] which results in increased abundance of Dinoprostone], in Skin (PMID 32416088)
- cirsilineol inhibits the reaction [[lipopolysaccharide, Escherichia coli O111 B4 results in increased prostaglandin metabolic process] which results in increased abundance of Dinoprostone], in Lung (PMID 33949057)
- [deoxynivalenol affects prostaglandin metabolic process] which results in increased abundance of Dinoprostone, in Skin (PMID 32416088)
- des-aspartate-angiotensin I promotes the reaction [[2-chloroethyl ethyl sulfide results in increased prostaglandin metabolic process] which results in increased secretion of Dinoprostone], in Lung (PMID 21061449)
- Dexamethasone inhibits the reaction [[Lipopolysaccharides affects prostaglandin metabolic process] which results in increased abundance of Dinoprostone], in Lung (PMID 31860763)
- diaoxinxuekang inhibits the reaction [[Carrageenan affects prostaglandin metabolic process] which results in increased abundance of Dinoprostone] (PMID 26571085)
- diaoxinxuekang inhibits the reaction [[Lipopolysaccharides affects prostaglandin metabolic process] which results in increased abundance of Dinoprostone], in RAW 264.7 Cells (PMID 26571085)
- [Doxorubicin affects prostaglandin metabolic process] which affects the abundance of Dinoprostone, in Serum (PMID 36587877)
- eriodictyol inhibits the reaction [[Lipopolysaccharides affects prostaglandin metabolic process] which results in increased abundance of Dinoprostone], in Lung (PMID 31860763)
- forsythiaside inhibits the reaction [[amyloid beta-protein (25-35) affects prostaglandin metabolic process] which results in increased abundance of Dinoprostone], in Brain (PMID 30769029)
- [Genistein affects prostaglandin metabolic process] which affects the abundance of Dinoprostone, in Spermatogonia, Cell Line, Transformed (PMID 34942354)
- [[Genistein co-treated with mono-(2-ethylhexyl)phthalate] affects prostaglandin metabolic process] which results in increased abundance of Dinoprostone, in Spermatogonia, Cell Line, Transformed (PMID 34942354)
- [Huang Qi co-treated with fuzi drug herbal] affects the reaction [[Doxorubicin affects prostaglandin metabolic process] which affects the abundance of Dinoprostone], in Serum (PMID 36587877)
- [Ibuprofen affects prostaglandin metabolic process] which results in decreased abundance of Dinoprostone, in Serum (PMID 37453669)
- [IL1B protein affects prostaglandin metabolic process] which results in increased abundance of Dinoprostone, in Cartilage, Chondrocytes, Cells, Cultured (PMID 38122922)
- [lipopolysaccharide, E. coli O26-B6 affects prostaglandin metabolic process] which results in increased abundance of Dinoprostone, in RAW 264.7 Cells, Macrophages (PMID 36219321)
- [lipopolysaccharide, Escherichia coli O111 B4 results in increased prostaglandin metabolic process] which results in increased abundance of Dinoprostone, in Lung (PMID 33949057)
- [Lipopolysaccharides affects prostaglandin metabolic process] which results in increased abundance of Dinoprostone, in Lung (PMID 31860763)
- [Lipopolysaccharides affects prostaglandin metabolic process] which results in increased abundance of Dinoprostone, in RAW 264.7 Cells (PMID 26571085)
- [[Lipopolysaccharides co-treated with IFNG protein] affects prostaglandin metabolic process] which results in increased abundance of Dinoprostone, in Brain, Microglia, Cells, Cultured (PMID 29501766)
- Melitten inhibits the reaction [[Acetic Acid affects prostaglandin metabolic process] which results in increased abundance of Dinoprostone], in Colon (PMID 33002459)
- [mono-(2-ethylhexyl)phthalate affects prostaglandin metabolic process] which affects the abundance of Dinoprostone, in Spermatogonia, Cell Line, Transformed (PMID 34942354)
- [Nanotubes, Carbon affects prostaglandin metabolic process] which results in increased secretion of Dinoprostone, in Macrophages, Cell Line, Tumor (PMID 39688681)
- NFE2L2 protein affects the reaction [ruscogenin inhibits the reaction [[IL1B protein affects prostaglandin metabolic process] which results in increased abundance of Dinoprostone]], in Cartilage, Chondrocytes, Cells, Cultured (PMID 38122922)
- nuciferine inhibits the reaction [[lipopolysaccharide, E. coli O26-B6 affects prostaglandin metabolic process] which results in increased abundance of Dinoprostone], in RAW 264.7 Cells, Macrophages (PMID 36219321)
- Rimonabant inhibits the reaction [forsythiaside inhibits the reaction [[amyloid beta-protein (25-35) affects prostaglandin metabolic process] which results in increased abundance of Dinoprostone]], in Brain (PMID 30769029)
- ruscogenin inhibits the reaction [[IL1B protein affects prostaglandin metabolic process] which results in increased abundance of Dinoprostone], in Cartilage, Chondrocytes, Cells, Cultured (PMID 38122922)
- [Sodium Selenite results in increased prostaglandin metabolic process] which results in decreased abundance of Dinoprostone, in Plasma (PMID 25187657)
- SPI1 protein affects the reaction [[Nanotubes, Carbon affects prostaglandin metabolic process] which results in increased secretion of Dinoprostone], in Macrophages, Cell Line, Tumor (PMID 39688681)
- 2-tert-butylhydroquinone inhibits the reaction [[Lipopolysaccharides results in increased prostaglandin production involved in inflammatory response] which results in increased abundance of Dinoprostone], in Microglia, Cell Line (PMID 23942037)
- [alternariol results in increased prostaglandin production involved in inflammatory response] which results in increased chemical synthesis of Dinoprostone, in Keratinocytes, Cells, Cultured (PMID 30503586)
- [alternariol results in increased prostaglandin production involved in inflammatory response] which results in increased chemical synthesis of Dinoprostone, in Skin (PMID 30503586)
- balanophonin inhibits the reaction [[Lipopolysaccharides results in increased prostaglandin production involved in inflammatory response] which results in increased secretion of Dinoprostone], in RAW 264.7 Cells (PMID 21191767)
- cordycepin inhibits the reaction [[Lipopolysaccharides results in increased prostaglandin production involved in inflammatory response] which results in increased abundance of and results in increased secretion of Dinoprostone], in RAW 264.7 Cells (PMID 25342887)
- [Dietary Fats results in increased prostaglandin production involved in inflammatory response] which results in increased abundance of Dinoprostone, in Liver, Capillaries, Endothelial Cells, Cells, Cultured (PMID 30809151)
- Dimethyl Fumarate inhibits the reaction [[Lipopolysaccharides results in increased prostaglandin production involved in inflammatory response] which results in increased abundance of Dinoprostone], in Microglia, Cell Line (PMID 23942037)
- [ethyl 6-(N-(2-chloro-4-fluorophenyl)sulfamoyl)cyclohex-1-ene-1-carboxylate co-treated with cordycepin] inhibits the reaction [[Lipopolysaccharides results in increased prostaglandin production involved in inflammatory response] which results in increased abundance of and results in increased secretion of Dinoprostone], in RAW 264.7 Cells (PMID 25342887)
- isolariciresinol inhibits the reaction [[Lipopolysaccharides results in increased prostaglandin production involved in inflammatory response] which results in increased secretion of Dinoprostone], in RAW 264.7 Cells (PMID 21191767)
- isosakuranetin inhibits the reaction [[Lipopolysaccharides results in increased prostaglandin production involved in inflammatory response] which results in increased abundance of Dinoprostone], in RAW 264.7 Cells (PMID 23535395)
- [Lipopolysaccharides results in increased prostaglandin production involved in inflammatory response] which results in increased abundance of and results in increased secretion of Dinoprostone, in RAW 264.7 Cells (PMID 25342887)
- [Lipopolysaccharides results in increased prostaglandin production involved in inflammatory response] which results in increased abundance of Dinoprostone, in Microglia, Cell Line (PMID 23942037)
- [Lipopolysaccharides results in increased prostaglandin production involved in inflammatory response] which results in increased abundance of Dinoprostone, in RAW 264.7 Cells (PMID 23535395, 25753845)
- [Lipopolysaccharides results in increased prostaglandin production involved in inflammatory response] which results in increased secretion of Dinoprostone, in RAW 264.7 Cells (PMID 21191767)
- pinoresinol inhibits the reaction [[Lipopolysaccharides results in increased prostaglandin production involved in inflammatory response] which results in increased secretion of Dinoprostone], in RAW 264.7 Cells (PMID 21191767)
- Probucol inhibits the reaction [[Lipopolysaccharides results in increased prostaglandin production involved in inflammatory response] which results in increased abundance of Dinoprostone], in Microglia, Cell Line (PMID 23942037)
- Resveratrol inhibits the reaction [[Lipopolysaccharides results in increased prostaglandin production involved in inflammatory response] which results in increased abundance of Dinoprostone], in Microglia, Cell Line (PMID 23942037)
- salvin inhibits the reaction [[Lipopolysaccharides results in increased prostaglandin production involved in inflammatory response] which results in increased abundance of Dinoprostone], in Microglia, Cell Line (PMID 23942037)
- scutellarein tetramethyl ether inhibits the reaction [[Lipopolysaccharides results in increased prostaglandin production involved in inflammatory response] which results in increased abundance of Dinoprostone], in RAW 264.7 Cells (PMID 23535395)
- Stigmasterol inhibits the reaction [[Lipopolysaccharides results in increased prostaglandin production involved in inflammatory response] which results in increased abundance of Dinoprostone], in RAW 264.7 Cells (PMID 23535395)
- syringaresinol inhibits the reaction [[Lipopolysaccharides results in increased prostaglandin production involved in inflammatory response] which results in increased secretion of Dinoprostone], in RAW 264.7 Cells (PMID 21191767)
- Ursolic Acid inhibits the reaction [[Lipopolysaccharides results in increased prostaglandin production involved in inflammatory response] which results in increased abundance of Dinoprostone], in RAW 264.7 Cells (PMID 25753845)
- 1,1-dimethylbutyl-1-deoxy-Delta(9)-THC inhibits the reaction [[lipopolysaccharide, E coli O55-B5 affects prostaglandin secretion] which results in increased secretion of Dinoprostone], in Brain, Microglia, Cells, Cultured (PMID 30620895)
- 2-chloro-5-nitrobenzanilide affects the reaction [caryophyllene inhibits the reaction [[lipopolysaccharide, E coli O55-B5 affects prostaglandin secretion] which results in increased secretion of Dinoprostone]], in Brain, Microglia, Cells, Cultured (PMID 30620895)
- 2-chloro-5-nitrobenzanilide inhibits the reaction [nuciferine inhibits the reaction [[lipopolysaccharide, E coli O55-B5 affects prostaglandin secretion] which results in increased secretion of Dinoprostone]], in Microglia, Cell Line, Transformed (PMID 30056259)
- [3,4-di-O-caffeoylquinic acid co-treated with 3,5-dicaffeoylquinic acid co-treated with 4,5-dicaffeoyl quinic acid] inhibits the reaction [[lipopolysaccharide, Escherichia coli O111 B4 results in increased prostaglandin secretion] which results in increased secretion of Dinoprostone], in RAW 264.7 Cells (PMID 30654100)
- 6-methoxyflavone inhibits the reaction [[lipopolysaccharide, E coli O55-B5 results in increased prostaglandin secretion] which results in increased secretion of Dinoprostone], in Microglia, Cell Line, Transformed (PMID 35272244)
- [7,8-Dihydro-7,8-dihydroxybenzo(a)pyrene 9,10-oxide affects prostaglandin secretion] which results in increased secretion of Dinoprostone, in Cerebral Cortex, Neurons, Cells, Cultured (PMID 32115946)
- AHR protein affects the reaction [[Tetrachlorodibenzodioxin results in increased prostaglandin secretion] which results in increased abundance of Dinoprostone], in Urine (PMID 30790002)
- Arachidonic Acid affects the reaction [PF 3845 inhibits the reaction [[Lipopolysaccharides affects prostaglandin secretion] which results in increased secretion of Dinoprostone]], in Microglia, Cell Line (PMID 31121907)
- Arachidonic Acid inhibits the reaction [cyclohexyl carbamic acid 3'-carbamoylbiphenyl-3-yl ester inhibits the reaction [[Lipopolysaccharides affects prostaglandin secretion] which results in increased secretion of Dinoprostone]], in Microglia, Cell Line (PMID 31121907)
- aureusidin inhibits the reaction [[Lipopolysaccharides affects prostaglandin secretion] which results in increased secretion of Dinoprostone], in RAW 264.7 Cells (PMID 31790703)
- caryophyllene inhibits the reaction [[lipopolysaccharide, E coli O55-B5 affects prostaglandin secretion] which results in increased secretion of Dinoprostone], in Brain, Microglia, Cells, Cultured (PMID 30620895)
- cyclohexyl carbamic acid 3'-carbamoylbiphenyl-3-yl ester inhibits the reaction [[Lipopolysaccharides affects prostaglandin secretion] which results in increased secretion of Dinoprostone], in Microglia, Cell Line (PMID 31121907)
- Dexamethasone inhibits the reaction [[Lipopolysaccharides results in increased prostaglandin secretion] which results in increased secretion of Dinoprostone], in Microglia, Cell Line, Transformed (PMID 37777167)
- FAAH protein affects the reaction [[Lipopolysaccharides affects prostaglandin secretion] which results in increased secretion of Dinoprostone], in Microglia, Cell Line (PMID 31121907)
- [Genistein affects prostaglandin secretion] which affects the secretion of Dinoprostone, in Spermatogonia, Cell Line, Transformed (PMID 34942354)
- Imipramine affects the reaction [caryophyllene inhibits the reaction [[lipopolysaccharide, E coli O55-B5 affects prostaglandin secretion] which results in increased secretion of Dinoprostone]], in Brain, Microglia, Cells, Cultured (PMID 30620895)
- Imipramine inhibits the reaction [[lipopolysaccharide, E coli O55-B5 affects prostaglandin secretion] which results in increased secretion of Dinoprostone], in Brain, Microglia, Cells, Cultured (PMID 30620895)
- iodopravadoline inhibits the reaction [1,1-dimethylbutyl-1-deoxy-Delta(9)-THC inhibits the reaction [[lipopolysaccharide, E coli O55-B5 affects prostaglandin secretion] which results in increased secretion of Dinoprostone]], in Brain, Microglia, Cells, Cultured (PMID 30620895)
- iodopravadoline inhibits the reaction [caryophyllene inhibits the reaction [[lipopolysaccharide, E coli O55-B5 affects prostaglandin secretion] which results in increased secretion of Dinoprostone]], in Brain, Microglia, Cells, Cultured (PMID 30620895)
- [lipopolysaccharide, E coli O55-B5 affects prostaglandin secretion] which results in increased secretion of Dinoprostone, in Brain, Microglia, Cells, Cultured (PMID 30620895)
- [lipopolysaccharide, E coli O55-B5 affects prostaglandin secretion] which results in increased secretion of Dinoprostone, in Microglia, Cell Line, Transformed (PMID 30056259)
- [lipopolysaccharide, E coli O55-B5 results in increased prostaglandin secretion] which results in increased secretion of Dinoprostone, in Microglia, Cell Line, Transformed (PMID 35272244)
- [lipopolysaccharide, Escherichia coli O111 B4 affects prostaglandin secretion] which results in increased secretion of Dinoprostone, in RAW 264.7 Cells (PMID 32677756)
- [lipopolysaccharide, Escherichia coli O111 B4 results in increased prostaglandin secretion] which results in increased secretion of Dinoprostone, in RAW 264.7 Cells (PMID 30654100)
- [Lipopolysaccharides affects prostaglandin secretion] which affects the abundance of Dinoprostone, in Bone Marrow, Macrophages (PMID 30301768)
- [Lipopolysaccharides affects prostaglandin secretion] which affects the abundance of Dinoprostone, in Kupffer Cells (PMID 30301768)
- [Lipopolysaccharides affects prostaglandin secretion] which results in increased secretion of Dinoprostone, in RAW 264.7 Cells (PMID 31790703)
- [Lipopolysaccharides affects prostaglandin secretion] which results in increased secretion of Dinoprostone, in Microglia, Cell Line (PMID 31121907)
- [Lipopolysaccharides affects prostaglandin secretion] which results in increased secretion of Dinoprostone, in Peritoneum, Macrophages (PMID 30301768)
- [Lipopolysaccharides results in increased prostaglandin secretion] which results in increased secretion of Dinoprostone, in Microglia, Cell Line, Transformed (PMID 37777167)
- MJN110 affects the reaction [[Lipopolysaccharides affects prostaglandin secretion] which affects the abundance of Dinoprostone], in Bone Marrow, Macrophages (PMID 30301768)
- MJN110 affects the reaction [[Lipopolysaccharides affects prostaglandin secretion] which affects the abundance of Dinoprostone], in Kupffer Cells (PMID 30301768)
- MJN110 inhibits the reaction [[Lipopolysaccharides affects prostaglandin secretion] which results in increased secretion of Dinoprostone], in Peritoneum, Macrophages (PMID 30301768)
- [mono-(2-ethylhexyl)phthalate affects prostaglandin secretion] which results in decreased secretion of Dinoprostone, in Spermatogonia, Cell Line, Transformed (PMID 34942354)
- N-(2-cyclohexyloxy-4-nitrophenyl)methanesulfonamide inhibits the reaction [[7,8-Dihydro-7,8-dihydroxybenzo(a)pyrene 9,10-oxide affects prostaglandin secretion] which results in increased secretion of Dinoprostone], in Cerebral Cortex, Neurons, Cells, Cultured (PMID 32115946)
- N-methyl-N-((3-(4-pyridinyl)phenyl)methyl)-4'-(aminocarbonyl)(1,1'-biphenyl)-4-yl ester, carbamic acid inhibits the reaction [[Lipopolysaccharides affects prostaglandin secretion] which results in increased secretion of Dinoprostone], in Peritoneum, Macrophages (PMID 30301768)
- nuciferine inhibits the reaction [[lipopolysaccharide, E coli O55-B5 affects prostaglandin secretion] which results in increased secretion of Dinoprostone], in Microglia, Cell Line, Transformed (PMID 30056259)
- PF 3845 inhibits the reaction [[Lipopolysaccharides affects prostaglandin secretion] which results in increased secretion of Dinoprostone], in Microglia, Cell Line (PMID 31121907)
- pipoxolan inhibits the reaction [[lipopolysaccharide, Escherichia coli O111 B4 affects prostaglandin secretion] which results in increased secretion of Dinoprostone], in RAW 264.7 Cells (PMID 32677756)
- [Tetrachlorodibenzodioxin results in increased prostaglandin secretion] which results in increased abundance of Dinoprostone, in Urine (PMID 30790002)
- Dinoprostone inhibits the reaction [Bleomycin results in increased protein modification process], in Lung (PMID 28434932)
- Dinoprostone inhibits the reaction [SIRT1 mutant form promotes the reaction [Hydrogen Peroxide results in increased response to oxidative stress]], in Kidney Medulla, Cells (PMID 20335659)
